Text mining of the figure suggests these Homo sapiens genes: STAT1, CH25H, TLR3

Caption: Figure 1. Schematic overview of 25HC-mediated antiviral activity. Upon viral infections in cells, exposed dsRNA is sensed by TLR3 and results in the expression of type I IFN. Secreted type I IFN subsequently binds to its receptor, IFNAR, on cell surfaces and activates the JAK-STAT1 signaling pathway. Blanc et al. discovered that STAT1 directly regulates the expression of Ch25h. 25HC, which is catalyzed by Ch25h, exerts antiviral activities such as the inhibition of viral replication and cell-to-cell spreading.
Paper: How are STAT1 and cholesterol metabolism associated in antiviral responses?. Tomoh Matsumiya, et al. JAKSTAT. 2013 Jul 1;2(3):e24189. PMC3772106
Pathway figure: How are STAT1 and cholesterol metabolism associated in antiviral responses?
